pathway: Streptomycin biosynthesis

ModelSEED model template for fungi. Each reaction is followed by the functional roles that bring it into a model.

ATP + D-Glucose <=> ADP + H+ + D-glucose-6-phosphate (rxn00216; conditional)
  requires: Glucokinase (EC 2.7.1.2) OR Hexokinase (EC 2.7.1.1)
H+ + Glucose-1-phosphate + TTP <=> PPi + dTDPglucose (rxn01675; conditional)
  requires: Glucose-1-phosphate thymidylyltransferase (EC 2.7.7.24)
dTDPglucose => H2O + dTDP-4-oxo-6-deoxy-D-glucose (rxn01997; conditional)
  requires: dTDP-glucose 4,6-dehydratase (EC 4.2.1.46)
dTDP-4-oxo-6-deoxy-D-glucose <=> dTDP-4-oxo-L-rhamnose (rxn02000; conditional)
  requires: dTDP-4-dehydrorhamnose 3,5-epimerase (EC 5.1.3.13)
NADP + dTDP-rhamnose <=> NADPH + H+ + dTDP-4-oxo-L-rhamnose (rxn02003; conditional)
  requires: dTDP-4-dehydrorhamnose reductase (EC 1.1.1.133)
L-Glutamine + 2-Inosose <=> 2-Oxoglutaramate + scyllo-Inosamine (rxn02006; conditional)
ATP + scyllo-Inosamine <=> ADP + H+ + 1-Amino-1-deoxy-scyllo-inositol 4-phosphate (rxn02426; conditional)
L-Arginine + 1-Amino-1-deoxy-scyllo-inositol 4-phosphate <=> Ornithine + N-Amidino-scyllo-inosamine 4-phosphate (rxn02488; conditional)
H2O + N-Amidino-scyllo-inosamine 4-phosphate <=> Phosphate + 1-Guanidino-1-deoxy-scyllo-inositol (rxn02499; conditional)
Pyruvate + 1D-1-Guanidino-3-amino-1,3-dideoxy-scyllo-inositol <=> L-Alanine + 1D-1-Guanidino-1-deoxy-3-dehydro-scyllo-inositol (rxn02502; conditional)
dTDP-rhamnose <=> dTDP-L-dihydrostreptose (rxn03805; gapfilling)
Streptidine 6-phosphate + dTDP-L-dihydrostreptose <=> H+ + dTDP + O-1,4-alpha-L-Dihydrostreptosyl-streptidine 6-phosphate (rxn02947; conditional)
O-1,4-alpha-L-Dihydrostreptosyl-streptidine 6-phosphate + NDP-N-methyl-L-glucosamine <=> NDP + Dihydrostreptomycin 6-phosphate (rxn04233; gapfilling)
NADH + H+ + Streptomycin 6-phosphate <=> NAD + Dihydrostreptomycin 6-phosphate (rxn03804; gapfilling)
Glucose-1-phosphate <=> beta-D-Glucose 6-phosphate (rxn12204; gapfilling)
ATP + 1D-1-Guanidino-3-amino-1,3-dideoxy-scyllo-inositol <=> ADP + N1-Amidinostreptamine 6-phosphate (rxn14189; conditional)
L-Arginine + N1-Amidinostreptamine 6-phosphate <=> Ornithine + H+ + Streptidine 6-phosphate (rxn03836; gapfilling)
ATP + Streptomycin <=> ADP + H+ + Streptomycin 6-phosphate (rxn01593; conditional)
H2O + Streptomycin 6-phosphate <=> Phosphate + Streptomycin (rxn01596; conditional)